Organism: Drosophila simulans (Fruit fly)

Sub-pathway: L-kynurenine from L-tryptophan
Step 1 of 2: Tryptophan 2,3-dioxygenase, gene v, UniProt Q24630, EC 1.13.11.11
  L-tryptophan + O2 = N-formyl-L-kynurenine [RHEA:24536]
  Cofactors: heme
  Evidence for the pathway: by sequence model

Pathway: L-tryptophan degradation via kynurenine pathway (amino-acid degradation) in Drosophila simulans (Fruit fly).
